Gene cluster studied by experiment.
Organism: Bacteroides fragilis
Genome: CR626927.1, 5104828-5113654
Loci: BF4298-BF4306
Evidence: sequence homology analysis, microscopy
PMID: 20829291

Genes in order:

BF9343_4184, 1-126 (+)
BF9343_4185, 130-1317 (+): CAZyme, GT4
BF9343_4186, 1327-2337 (+): CAZyme, GT0 + GT94
BF9343_4187, 2337-3536 (+): CAZyme, GT4
BF9343_4188, 3605-4252 (+)
BF9343_4189, 4304-5434 (-)
BF9343_4190, 5489-6691 (-)
BF9343_4191, 6796-8061 (+): CAZyme, GT4
BF9343_4192, 8054-8827 (+): CAZyme, GT2 + GT2_Glycos_transf_2
BF9343_4193 (cobB), 8761-8827 (-)

This is O-glycan biosynthesis locus of Bacteroides fragilis (PUL0512).